DNA replication
Homo sapiens pathway, WikiPathways WP466
Classified as: DNA replication pathway

Studies in the past decade have suggested that the basic mechanism of DNA replication initiation is conserved in all kingdoms of life. Initiation in unicellular eukaryotes, in particular Saccharomyces cerevisiae (budding yeast), is well understood, and has served as a model for studies of DNA replication initiation in multicellular eukaryotes, including humans. In general terms, the first step of initiation is the binding of the replication initiator to the origin of replication. The replicative helicase is then assembled onto the origin, usually by a helicase assembly factor. Either shortly before or shortly after helicase assembly, some local unwinding of the origin of replication occurs in a region rich in adenine and thymine bases (often termed a DNA unwinding element, DUE). The unwound region provides the substrate for primer synthesis and initiation of DNA replication. The best-defined eukaryotic origins are those of S. cerevisiae, which have well-conserved sequence elements for initiator binding, DNA unwinding and binding of accessory proteins. In multicellular eukaryotes, unlike S. cerevisiae, these loci appear not to be defined by the presence of a DNA sequence motif. Indeed, choice of replication origins in a multicellular eukaryote may vary with developmental stage and tissue type. In cell-free models of metazoan DNA replication, such as the one provided by Xenopus egg extracts, there are only limited DNA sequence specificity requirements for replication initiation.


Source description: http://www.reactome.org/content/detail/69306. Proteins on this pathway have targeted assays available via the CPTAC Assay Portal

How the pathway is wired:
- Cdc6; Orc complex leads to Cdc6; Orc complex; Cdt1 (promoted by (GMNN, CDT1), Geminin (UBC, UBA52))
- Cdc6; Orc complex; Cdt1 leads to Mcm5; Mcm6; Mcm3; Cdt1; Orc complex; Mcm2; Mcm10; Mcm7; Cdc6; Mcm4 (promoted by (MCM5, MCM6, MCM2, MCM7, MCM4, MCM3))
- Mcm5; Mcm6; Mcm3; Cdt1; Orc complex; Mcm2; Mcm10; Mcm7; Cdc6; Mcm4 leads to Mcm4; Mcm3; Mcm2; Orc complex; Mcm10; Cdt1; Mcm5; Cdc6; Mcm7; Mcm6 (promoted by MCM10)
- ORC3L leads to Orc3; Orc2 (promoted by ORC2L)
- Orc3; Orc2 leads to Orc3; Orc5; Orc2 (promoted by ORC5L)
- Pre-replicative complex leads to Phosphorylation of Mcm 2-7 complex + Cdt1 (promoted by (CDC7, ASK (DBF4), CDK2))
- Phosphorylation of Mcm 2-7 complex leads to DNA polymerase alpha: primase: origin complex (promoted by Primase (PRIM1, PRIM2A), CDC45L, (POLE2, POLE), DNA Polymerase A (POLA2, POLA (POLA1)), (RPA1, RPA4, RPA2, RPA3))
- DNA polymerase alpha: primase: origin complex + (UTP, CTP, ATP, GTP) leads to RNA Primer
- RNA Primer + (dGTP, dATP, dCTP, dUTP) leads to RNA primer-DNA primer
- Phosphorylated Cdc6 leads to Ubiquitinated Cdc6 (promoted by Ubiquitin)
- Ubiquitinated Cdc6 leads to Degraded by proteasome in cytosol
- Pre-replicative complex + ATP leads to Mcm 4,6,7 trimer forms and associates with the replication fork + ADP + Phosphorylated Cdc6 + Phosphorylated Orc1
- Phosphorylated Orc1 leads to Ubiquitinated Orc1 (promoted by Ubiquitin)
- Ubiquitinated Orc1 leads to Degraded by proteasome in cytosol
- RNA primer-DNA primer leads to RFC Heteropentamer: RNA primer-DNA primer + p58; p49; p70; p180 (promoted by (RFC1, RFC4, RFC5, RFC3, RFC2))
- RFC Heteropentamer: RNA primer-DNA primer + ATP leads to RFC Heteropentamer: RNA primer-DNA primer PCNA homotrimer (promoted by PCNA)
- RFC Heteropentamer: RNA primer-DNA primer PCNA homotrimer leads to RNA primer-DNA primer: origin duplex:PCNA + RFC36; RFC38; RFC140; RFC40; RFC37

Members (42): ORC5, RFC1, POLD2, RFC4, RPA1, PCNA, ORC6, MCM5, CDC45, CDC7, GMNN, UBC, POLD4, MCM6, CDT1, RFC5, RPA4, DBF4, RPA2, POLD1, MCM2, CDK2, RPA3, PRIM1, PRIM2, ORC2, RFC3, MCM10, POLD3, POLA2, ORC4, MCM7, MCM4, POLE2, UBA52, CDC6, ORC3, POLE, ORC1, RFC2, MCM3, POLA1

Compounds: ADP (CAS 58-64-0), UTP (CHEBI:15713), dGTP (CAS 2564-35-4), CTP (CAS 65-47-4), ATP (CAS 1927-31-7), dATP (CAS 1927-31-7), GTP (CAS 2564-35-4), dCTP (CAS 2056-98-6), dUTP (CHEBI:17625)

Diagram labels: 1. Assembly of the pre-replicative complex; Origin; Cdt1; 2. Activation of the pre-replicative complex; 3. DNA replication initiation; 4. Switching of origins to post-replicative state; 5. Leading/lagging strand synthesis
References:
- Bell SP et al. (2002) DNA replication in eukaryotic cells. Annu Rev Biochem. PMID 12045100
- Cimbora DM et al. (2001) The control of mammalian DNA replication: a brief history of space and timing. Cell. PMID 11257218